Caption: Schematic of HAase- and α-PDL1-engineered CAR-T cells (H-P@CAR-T) for enhanced solid tumor immunotherapy. (a) Tumor extracellular matrix (ECM) degrading enzyme HAase and checkpoint blocking antibody α-PDL1 were engineered on the CAR-T cell surface by metabolic glycan biosynthesis and click reaction. α-PDL1 was conjugated with tumor extracellular acidity-responsive maleic acid amide bonds and could be released in a low pH tumor microenvironment. (b) H-P@CAR-T cells destroy tumor ECM by degrading hyaluronic acid and show enhanced tumor infiltration capability. Furthermore, the checkpoint blocking antibody α-PDL1 releases from H-P@CAR-T cells under the acidic condition of the tumor microenvironment which reverses the immunosuppression of PD1–PDL1 pathway and in turn improves the antitumor activity.
Paper: Bioorthogonal Equipping CAR-T Cells with Hyaluronidase and Checkpoint Blocking Antibody for Enhanced Solid Tumor Immunotherapy. Yangyang Zhao, et al. ACS Cent Sci. 2022 May 25;8(5):603-614. PMC9136969, F1
Pathway figure: Bioorthogonal Equipping CAR-T Cells with Hyaluronidase and Checkpoint Blocking Antibody for Enhanced Solid Tumor Immunotherapy
